H1f9 (MGI:MGI:2136691)
GO-CAM causal activity model. Organism: Mus musculus.

Annotated activities:
- H1f9 acts causally upstream of or within chromosome condensation (occurs in testis) [PMID 18689890]
- H1f9 acts causally upstream of or within spermatogenesis (occurs in testis) [PMID 18689890]